Pathway figure: Characterizing the interaction relationship of the microbial communities between Zaopei and pit mud disturbing by Daqu
Paper: Characterizing the interaction relationship of the microbial communities between Zaopei and pit mud disturbing by Daqu. Suqi Chen, et al. Food Sci Biotechnol. 2021 Oct;30(10):1357-1367. PMC8521565, F5

Caption: The main reactions in the microbial metabolic pathway, include glycolysis, ethanol synthesis, production of acetate, bytanoate, hexanoate, and production of methanol and methane by carbon dioxide
